Atxn7l3b: innate immunity interactions
Curated in InnateDB. Organism: Mus musculus.

- Zfp322a interacts with Atxn7l3b (physical association; Atxn7l3b dna). chromatin immunoprecipitation array, embryonic stem cell line, PMID 24550733